Organism: Lactobacillaceae
Source: RegPrecise 3
Regulator type: RNA regulatory element
Genomes: Leuconostoc mesenteroides subsp. mesenteroides ATCC 8293 (1 genes); Oenococcus oeni PSU-1 (1 genes); Lactobacillus plantarum WCFS1 (2 genes); Lactobacillus johnsonii NCC 533 (1 genes); Lactobacillus acidophilus NCFM (3 genes); Pediococcus pentosaceus ATCC 25745 (1 genes); Lactobacillus sakei subsp. sakei 23K (1 genes); Lactobacillus delbrueckii subsp. bulgaricus ATCC BAA-365 (1 genes); Lactobacillus casei ATCC 334 (2 genes); Lactobacillus fermentum IFO 3956 (2 genes); Lactobacillus salivarius subsp. salivarius UCC118 (1 genes); Lactobacillus brevis ATCC 367 (2 genes); Lactobacillus helveticus DPC 4571 (1 genes); Lactobacillus reuteri JCM 1112 (1 genes); Lactobacillus rhamnosus GG (2 genes)

Regulated gene orthologs, most conserved first:
- valS (Valyl-tRNA synthetase (EC 6.1.1.9)): 15 of 15 genomes (LEUM_0322, OEOE_1392, lp_2322, LJ0958, LBA0794, PEPE_1291, LSA0849, LBUL_0659, LSEI_1251, LAF_0497, LSL_1072, LVIS_1253, lhv_0841, LAR_0490, LGG_01261)
- brnQ (Branched-chain amino acid transport system carrier protein): 6 of 15 genomes (lp_0399, LBA1222, LSEI_0248, LAF_0278, LVIS_2119, LGG_00292)

Regulog: T-box(Val) - Lactobacillaceae
Biological process: Amino acid metabolism
Effector: Val-tRNA
Regulator family: RF00230
